FBN2: innate immunity interactions
Curated in InnateDB. Organism: Homo sapiens.

FBN2 interacts with GFI1 (physical association). two hybrid, PMID 19506020
ZFP41 interacts with FBN2 (physical association). anti tag coimmunoprecipitation, epithelial cell, embryonic kidney cell line, PMID 26186194